Organism: Homo sapiens

Complexes listed under this subunit:
- [this subunit] x2 [PDB; PDB:8gn3]

Subunit: ZBTB10